leucine synthesis in Arabidopsis thaliana
Subsystem of OptFlux repository model Arabidopsis_core_model, a genome-scale metabolic model of Arabidopsis thaliana. It holds 6 reactions and 14 genes.

- H2O, water + Acetyl-Coenzyme A + 3-Methyl-2-oxobutanoate -> H+, proton + Coenzyme A + 2-Isopropylmalate in the chloroplast. 2-IPM synthase (EC 2.3.3.13), encoded by 2*(MAML-4) or 4*(IMS1).
- 2-Isopropylmalate -> H2O, water + 2-Isopropylmaleate in the chloroplast. 3-IPM dehydratase (EC 4.2.1.33), encoded by (AT2G43090 or IPMI2 or IPMI1) and IIL1.
- H2O, water + 2-Isopropylmaleate -> 3-Isopropylmalate in the chloroplast. 3-IPM dehydratase (EC 4.2.1.33), encoded by (AT2G43090 or IPMI2 or IPMI1) and IIL1.
- Nicotinamide adenine dinucleotide + 3-Isopropylmalate -> H+, proton + Nicotinamide adenine dinucleotide - reduced + 2-Isopropyl-3-oxosuccinate in the chloroplast. 3-IPM dehydrogenase (EC 1.1.1.85), encoded by IMD2 or IMD1 or IMD3.
- H+, proton + 2-Isopropyl-3-oxosuccinate -> CO2, carbon dioxide + 4-Methyl-2-oxopentanoate in the chloroplast. spontaneous, no gene assigned.
- Glutamate + 4-Methyl-2-oxopentanoate <-> alpha-Ketoglutarate, 2-Oxoglutarate + Leucine in the chloroplast. B.-chain-aa transaminase (EC 2.6.1.42), encoded by BCAT3 or BCAT-2 or ATBCAT-5.

Genes: 2*, MAML-4, 4*, IMS1, AT2G43090, IPMI2, IPMI1, IIL1, IMD2, IMD1, IMD3, BCAT3, BCAT-2, ATBCAT-5